MNXR110473: R06709

Reaction: tetracenomycin D3 methyl ester (MNXM12990) = tetracenomycin D3 (MNXM4113)
Not balanced or not checked.
Compounds:
- tetracenomycin D3 methyl ester (MNXM12990; chebi:32203), C21H14O8, charge 0, SMILES COC(=O)C1=C(O)C=C2C=C3C(=O)C4=C(C(=O)C3=C(O)C2=C1C)C(O)=CC(O)=C4
- tetracenomycin D3 (MNXM4113; chebi:77990), C20H10O8, charge -2, SMILES CC1=C2C(=CC(O)=C1C(=O)[O-])C=C1C(=O)C3=C(C(=O)C1=C2O)C(O)=CC([O-])=C3

The same reaction in each source database:
- KEGG R06709: Tetracenomycin D3 <=> Tetracenomycin D3 methylester
- ModelSEED rxn04541 (R06709): Tetracenomycin D3 = Tetracenomycin D3 methylester
